Kinase or kinase group: CK1 group
Species: Rattus norvegicus
Database: Phospho.ELM

Substrates and sites (1):
- Tp53 (tumor protein p53): S6 MEDSQSDMSIELPLSQ; S9 MEDSQSDMSIELPLSQETF; PMID 7862459
